MNXR133188: glucose 1-dehydrogenase [NAD(P)(+)]

Reaction: D-galactose + NADP(+) = D-galactonate + NADPH
Not balanced or not checked.
Compounds:
- D-galactose (MNXM1108176; chebi:4139), C6H12O6, charge 0, SMILES OC[C@H]1OC(O)[C@H](O)[C@@H](O)[C@H]1O
- NADP(+) (MNXM5; chebi:58349), C21H25N7O17P3, charge -3, SMILES NC(=O)C1=CC=C[N+]([C@@H]2O[C@H](COP(=O)([O-])OP(=O)([O-])OC[C@H]3O[C@@H](N4C=NC5=C4N=CN=C5N)[C@H](OP(=O)([O-])[O-])[C@@H]3O)[C@@H](O)[C@H]2O)=C1
- D-galactonate (MNXM1734; chebi:12931), C6H11O7, charge -1, SMILES O=C([O-])[C@H](O)[C@@H](O)[C@@H](O)[C@H](O)CO
- NADPH (MNXM738702; chebi:57783), C21H26N7O17P3, charge -4, SMILES NC(=O)C1=CN([C@@H]2O[C@H](COP(=O)([O-])OP(=O)([O-])OC[C@H]3O[C@@H](N4C=NC5=C4N=CN=C5N)[C@H](OP(=O)([O-])[O-])[C@@H]3O)[C@@H](O)[C@H]2O)C=CC1
EC numbers: 1.1.1.47 (glucose 1-dehydrogenase [NAD(P)(+)])

The same reaction in each source database:
- SABIO-RK 7099: NADP+ + D-Galactose = H+ + NADPH + D-Galactonate
